RHEA:45320: N-(15Z-tetracosenoyl)sphing-4-enine-1-phosphocholine + H2O = N-(15Z-tetracosenoyl)-sphing-4-enine + phosphocholine + H(+)

Left side:
- N-(15Z-tetracosenoyl)sphing-4-enine-1-phosphocholine [N-[(15Z)-tetracosenoyl]sphing-4-enine-1-phosphocholine]: CHEBI:74535; formula C47H93N2O6P, charge 0; SMILES CCCCCCCC/C=C\CCCCCCCCCCCCCC(=O)N[C@@H](COP(=O)([O-])OCC[N+](C)(C)C)[C@H](O)/C=C/CCCCCCCCCCCCC
- H2O [water]: CHEBI:15377; formula H2O, charge 0; SMILES O
Right side:
- N-(15Z-tetracosenoyl)-sphing-4-enine [N-(15Z)-tetracosenoylsphingosine]: CHEBI:74450; formula C42H81NO3, charge 0; SMILES CCCCCCCC/C=C\CCCCCCCCCCCCCC(=O)N[C@@H](CO)[C@H](O)/C=C/CCCCCCCCCCCCC
- phosphocholine [choline phosphate(1−)]: CHEBI:295975; formula C5H13NO4P, charge -1; SMILES C[N+](C)(C)CCOP(=O)([O-])[O-]
- H(+) [hydron]: CHEBI:15378; formula H, charge 1; SMILES [H+]
Reaction SMILES (left to right): [H][C@@](O)(/C=C/CCCCCCCCCCCCC)[C@]([H])(COP(=O)([O-])OCC[N+](C)(C)C)NC(=O)CCCCCCCCCCCCC/C=C\CCCCCCCC.[H]O[H]>>CCCCCCCC/C=C\CCCCCCCCCCCCCC(=O)N[C@@H](CO)[C@H](O)/C=C/CCCCCCCCCCCCC.C[N+](C)(C)CCOP(=O)([O-])[O-].[H+]
Status: approved, chemically balanced.

Enzymes curated in Swiss-Prot (3 proteins, 3 organisms):
- Homo sapiens (Human): SMPD3, Sphingomyelin phosphodiesterase 3 (Q9NY59; physiological direction left-to-right; experimental; PMID:15051724)
- Mus musculus (Mouse): Smpd3, Sphingomyelin phosphodiesterase 3 (Q9JJY3; physiological direction left-to-right; experimental; PMID:15051724)
- Rattus norvegicus (Rat): Smpd3, Sphingomyelin phosphodiesterase 3 (O35049; physiological direction left-to-right; by similarity)

Literature: PMID:15051724
